U2SURP (U2 snRNP-associated SURP domain containing)
Signalling relations curated in SPIKE. Organism: Homo sapiens.

Interacts with: TBC1D4 (Y2H) [PMID 12421765]